CTP biosynthesis via de novo pathway in Alkalilimnicola ehrlichii (strain ATCC BAA-1101 / DSM 17681 / MLHE-1)

Class: Pyrimidine metabolism

Sub-pathway: UDP from UMP (UMPK route)
Step 1 of 1: Uridylate kinase, gene pyrH (Mlg_1861), UniProt Q0A7I2, EC 2.7.4.22
  UMP + ATP = UDP + ADP [RHEA:24400]
  Regulation: Inhibited by UTP.
  Location: Cytoplasm
  Evidence for the pathway: by sequence model

Sub-pathway: CTP from UDP
Step 2 of 2: CTP synthase, gene pyrG (Mlg_1841), UniProt Q0A7K2, EC 6.3.4.2
  UTP + L-glutamine + ATP + H2O = CTP + L-glutamate + ADP + phosphate + 2 H(+) [RHEA:26426]
  L-glutamine + H2O = L-glutamate + NH4(+) [RHEA:15889]
  UTP + NH4(+) + ATP = CTP + ADP + phosphate + 2 H(+) [RHEA:16597]
  Regulation: Allosterically activated by GTP, when glutamine is the substrate; GTP has no effect on the reaction when ammonia is the substrate. The allosteric effector GTP functions by stabilizing the protein conformation that binds the tetrahedral intermediate(s) formed during glutamine hydrolysis. Inhibited by the product CTP, via allosteric rather than competitive inhibition.
  Function: Catalyzes the ATP-dependent amination of UTP to CTP with either L-glutamine or ammonia as the source of nitrogen. Regulates intracellular CTP levels through interactions with the four ribonucleotide triphosphates.
  Evidence for the pathway: by sequence model
